Possible Homo sapiens genes, matched automatically to the figure's text: OAT, KLF6, SRM, SMS, KRAS

Caption: Tumor microenvironment (TME) is a complex status of various cells, hormones, and metabolites surrounding cancer cells. Understanding the phenomenon of TME seems to be a very effective strategy for conquering cancer cells. Pancreatic cancer is a highly lethal malignancy with no current therapeutic options. Lee et al. report a novel metabolic pathway for survival of pancreatic cancer using a metabolite trancing experiment. This distinct pathway provides a new paradigm in the field of cancer therapy using tumor energy metabolism. OAT, ornithine aminotransferase; ODC, ornithine decarboxylase; SRM, spermidine synthase; SMS, spermine synthase; KLF6, Krüppel-like factor 6
Paper: A Novel Metabolic Detour for Pancreatic Cancer Survival. Kyung Cheul Shin, et al. Mol Cells. 2023 Jun 30;46(6). PMC10258460, F1
Pathway figure: Novel Metabolic Detour for Pancreatic Cancer Survival
